Pathway: IMP biosynthesis via de novo pathway
Organism: Bacillus cereus (strain B4264)

Class: Purine metabolism

Sub-pathway: 5-amino-1-(5-phospho-D-ribosyl)imidazole from N(2)-formyl-N(1)-(5-phospho-D-ribosyl)glycinamide
Step 1 of 2: Phosphoribosylformylglycinamidine synthase subunit PurL, gene purL (BCB4264_A0340), UniProt B7H4T6, EC 6.3.5.3
  N(2)-formyl-N(1)-(5-phospho-beta-D-ribosyl)glycinamide + L-glutamine + ATP + H2O = 2-formamido-N(1)-(5-O-phospho-beta-D-ribosyl)acetamidine + L-glutamate + ADP + phosphate + H(+) [RHEA:17129]
  Location: Cytoplasm
  Function: Part of the phosphoribosylformylglycinamidine synthase complex involved in the purines biosynthetic pathway. Catalyzes the ATP-dependent conversion of formylglycinamide ribonucleotide (FGAR) and glutamine to yield formylglycinamidine ribonucleotide (FGAM) and glutamate. The FGAM synthase complex is composed of three subunits. PurQ produces an ammonia molecule by converting glutamine to glutamate. PurL transfers the ammonia molecule to FGAR to form FGAM in an ATP-dependent manner. PurS interacts with PurQ and PurL and is thought to assist in the transfer of the ammonia molecule from PurQ to PurL.
  Evidence for the pathway: by sequence model
Step 1 of 2: Phosphoribosylformylglycinamidine synthase subunit PurQ, gene purQ (BCB4264_A0339), UniProt B7H4T5, EC 6.3.5.3, 3.5.1.2
  N(2)-formyl-N(1)-(5-phospho-beta-D-ribosyl)glycinamide + L-glutamine + ATP + H2O = 2-formamido-N(1)-(5-O-phospho-beta-D-ribosyl)acetamidine + L-glutamate + ADP + phosphate + H(+) [RHEA:17129]
  L-glutamine + H2O = L-glutamate + NH4(+) [RHEA:15889]
  Location: Cytoplasm
  Function: Part of the phosphoribosylformylglycinamidine synthase complex involved in the purines biosynthetic pathway. Catalyzes the ATP-dependent conversion of formylglycinamide ribonucleotide (FGAR) and glutamine to yield formylglycinamidine ribonucleotide (FGAM) and glutamate. The FGAM synthase complex is composed of three subunits. PurQ produces an ammonia molecule by converting glutamine to glutamate. PurL transfers the ammonia molecule to FGAR to form FGAM in an ATP-dependent manner. PurS interacts with PurQ and PurL and is thought to assist in the transfer of the ammonia molecule from PurQ to PurL.
  Evidence for the pathway: by sequence model
Step 2 of 2: Phosphoribosylformylglycinamidine cyclo-ligase, gene purM (BCB4264_A0342), UniProt B7H4T8, EC 6.3.3.1
  2-formamido-N(1)-(5-O-phospho-beta-D-ribosyl)acetamidine + ATP = 5-amino-1-(5-phospho-beta-D-ribosyl)imidazole + ADP + phosphate + H(+) [RHEA:23032]
  Location: Cytoplasm
  Evidence for the pathway: by sequence model

Sub-pathway: 5-amino-1-(5-phospho-D-ribosyl)imidazole-4-carboxamide from 5-amino-1-(5-phospho-D-ribosyl)imidazole-4-carboxylate
Step 1 of 2: Phosphoribosylaminoimidazole-succinocarboxamide synthase, gene purC (BCB4264_A0337), UniProt B7H4T3, EC 6.3.2.6
  5-amino-1-(5-phospho-D-ribosyl)imidazole-4-carboxylate + L-aspartate + ATP = (2S)-2-[5-amino-1-(5-phospho-beta-D-ribosyl)imidazole-4-carboxamido]succinate + ADP + phosphate + 2 H(+) [RHEA:22628]
  Evidence for the pathway: by sequence model

Sub-pathway: 5-formamido-1-(5-phospho-D-ribosyl)imidazole-4-carboxamide from 5-amino-1-(5-phospho-D-ribosyl)imidazole-4-carboxamide (10-formyl THF route)
Step 1 of 1: Bifunctional purine biosynthesis protein PurH, gene purH (BCB4264_A0344), UniProt B7H4U0, EC 2.1.2.3, 3.5.4.10
  (6R)-10-formyltetrahydrofolate + 5-amino-1-(5-phospho-beta-D-ribosyl)imidazole-4-carboxamide = 5-formamido-1-(5-phospho-D-ribosyl)imidazole-4-carboxamide + (6S)-5,6,7,8-tetrahydrofolate [RHEA:22192]
  IMP + H2O = 5-formamido-1-(5-phospho-D-ribosyl)imidazole-4-carboxamide [RHEA:18445]
  Evidence for the pathway: by sequence model

Sub-pathway: IMP from 5-formamido-1-(5-phospho-D-ribosyl)imidazole-4-carboxamide
Step 1 of 1: Bifunctional purine biosynthesis protein PurH, gene purH (BCB4264_A0344), UniProt B7H4U0, EC 2.1.2.3, 3.5.4.10
  (6R)-10-formyltetrahydrofolate + 5-amino-1-(5-phospho-beta-D-ribosyl)imidazole-4-carboxamide = 5-formamido-1-(5-phospho-D-ribosyl)imidazole-4-carboxamide + (6S)-5,6,7,8-tetrahydrofolate [RHEA:22192]
  IMP + H2O = 5-formamido-1-(5-phospho-D-ribosyl)imidazole-4-carboxamide [RHEA:18445]
  Evidence for the pathway: by sequence model
